FAR8 (SGD:S000004631)
GO-CAM causal activity model. Organism: Saccharomyces cerevisiae S288C.

Annotated activities:
- FAR8 acts in re-entry into mitotic cell cycle after pheromone arrest [genetic interaction, mutant phenotype: PMID 12588993]
- FAR8 has no recorded molecular function [no data found: GO_REF:0000015]
Other statements:
- FAR8 (located in cytosol) [high throughput direct assay: PMID 26928762]
- FAR8 (located in endoplasmic reticulum) [direct assay: PMID 23625923]
- FAR8 (part of FAR/SIP/STRIPAK complex) [direct assay, physical interaction: PMID 12588993]